MNXR167715: 2-lysophosphatidate phosphatase

Reaction: 1-(9Z-octadecenoyl)-sn-glycerol + phosphate = 1-(9Z-octadecenoyl)-sn-glycero-3-phosphate + H2O
Mass and charge balanced.
Compounds:
- 1-(9Z-octadecenoyl)-sn-glycerol (MNXM1370566; chebi:75757), C21H40O4, charge 0, SMILES CCCCCCCC/C=C\CCCCCCCC(=O)OC[C@@H](O)CO
- phosphate (MNXM9; chebi:43474), HO4P, charge -2, SMILES [H]OP(=O)([O-])[O-]
- 1-(9Z-octadecenoyl)-sn-glycero-3-phosphate (MNXM734215; chebi:74544), C21H39O7P, charge -2, SMILES CCCCCCCC/C=C\CCCCCCCC(=O)OC[C@@H](O)COP(=O)([O-])[O-]
- H2O (WATER; mnx:WATER), H2O, charge 0, SMILES [H]O[H]
EC numbers: 3.1.3.106 (2-lysophosphatidate phosphatase); 3.1.3.76 (lipid-phosphate phosphatase)

The same reaction in each source database:
- MetaCyc RXN-19707: 1-oleoyl-sn-glycerol 3-phosphate + H2O => 1-oleoyl-sn-glycerol + phosphate
- Rhea 39835: 1-(9Z-octadecenoyl)-sn-glycero-3-phosphate + H2O = 1-(9Z-octadecenoyl)-sn-glycerol + phosphate
- SABIO-RK 15869: H2O + 1-Oleoyl-lysophosphatidate = Phosphate + sn-1-Monooleoylglycerol
